MNXR156201: CDP-ethanolamine: diacylglycerol ethanolamine phosphotransferase (22:6(4Z,7Z,10Z,13Z,16Z,19Z)/18:3(6Z,9Z,12Z))

Reaction: 1,2-Diacyl-sn-glycerol(22:6(4Z,7Z,10Z,13Z,16Z,19Z)/18:3(6Z,9Z,12Z)) (MNXM1091583) + CDP-ethanolamine (MNXM1103456) = Phosphatidylethanolamine(22:6(4Z,7Z,10Z,13Z,16Z,19Z)/18:3(6Z,9Z,12Z)) (MNXM1093918) + CMP (MNXM1103302)
Not balanced or not checked.

The same reaction in each source database:
- BiGG ETHAPT_DHA_GLNA_c (CDP-ethanolamine: diacylglycerol ethanolamine phosphotransferase (22:6(4Z,7Z,10Z,13Z,16Z,19Z)/18:3(6Z,9Z,12Z))): CMP C9H12N3O8P + H+ + Phosphatidylethanolamine(22:6(4Z,7Z,10Z,13Z,16Z,19Z)/18:3(6Z,9Z,12Z)) = CDPethanolamine C11H19N4O11P2 + 1,2-Diacyl-sn-glycerol(22:6(4Z,7Z,10Z,13Z,16Z,19Z)/18:3(6Z,9Z,12Z))
